One subsystem of iJO1366, a genome-scale metabolic model of Escherichia coli str. K-12 substr. MG1655: 25 reactions and 22 genes.

reaction | equation | compartment | EC | gene rule | PMID
Phosphoribosylaminoimidazole carboxylase (mutase rxn) | 5-amino-1-(5-phospho-D-ribosyl)imidazole-4-carboxylate ⇌ 5-phosphoribosyl-5-carboxyaminoimidazole | cytosol | 5.4.99.18 | purE | -
Aspartate carbamoyltransferase | L-Aspartate + Carbamoyl phosphate → N-Carbamoyl-L-aspartate + H+ + Phosphate | cytosol | 2.1.3.2 | (pyrI and pyrB) or pyrB | -
Dihydroorotase | (S)-Dihydroorotate + H2O ⇌ N-Carbamoyl-L-aspartate + H+ | cytosol | 3.5.2.3 | pyrC | -
CTP synthase (glutamine) | ATP + L-Glutamine + H2O + UTP → ADP + CTP + L-Glutamate + 2 H+ + Phosphate | cytosol | 6.3.4.2 | pyrG | -
Dihydoorotic acid dehydrogenase (quinone8) | (S)-Dihydroorotate + Ubiquinone-8 → Orotate + Ubiquinol-8 | cytosol | - | pyrD | -
Orotate phosphoribosyltransferase | Orotidine 5'-phosphate + Diphosphate ⇌ Orotate + 5-Phospho-alpha-D-ribose 1-diphosphate | cytosol | 2.4.2.10 | pyrE | -
Glutamine phosphoribosyldiphosphate amidotransferase | L-Glutamine + H2O + 5-Phospho-alpha-D-ribose 1-diphosphate → L-Glutamate + Diphosphate + 5-Phospho-beta-D-ribosylamine | cytosol | 2.4.2.14 | purF | -
Phosphoribosylglycinamide synthase | ATP + Glycine + 5-Phospho-beta-D-ribosylamine ⇌ ADP + N1-(5-Phospho-D-ribosyl)glycinamide + H+ + Phosphate | cytosol | 6.3.4.13 | purD | -
Phosphoribosylglycinamide formyltransferase | 10-Formyltetrahydrofolate + N1-(5-Phospho-D-ribosyl)glycinamide ⇌ N2-Formyl-N1-(5-phospho-D-ribosyl)glycinamide + H+ + 5,6,7,8-Tetrahydrofolate | cytosol | 2.1.2.2 | purN | -
Phosphoribosylformylglycinamidine synthase | ATP + N2-Formyl-N1-(5-phospho-D-ribosyl)glycinamide + L-Glutamine + H2O → ADP + 2-(Formamido)-N1-(5-phospho-D-ribosyl)acetamidine + L-Glutamate + H+ + Phosphate | cytosol | 6.3.5.3 | purL | -
Phosphoribosylaminoimidazole synthase | ATP + 2-(Formamido)-N1-(5-phospho-D-ribosyl)acetamidine → ADP + 5-amino-1-(5-phospho-D-ribosyl)imidazole + 2 H+ + Phosphate | cytosol | 6.3.3.1 | purM | -
Phosphoribosylaminoimidazole carboxylase | 5-amino-1-(5-phospho-D-ribosyl)imidazole + ATP + Bicarbonate → 5-phosphoribosyl-5-carboxyaminoimidazole + ADP + H+ + Phosphate | cytosol | 6.3.4.18 | purK | -
Phosphoribosylaminoimidazolecarboxamide formyltransferase | 10-Formyltetrahydrofolate + 5-Amino-1-(5-Phospho-D-ribosyl)imidazole-4-carboxamide ⇌ 5-Formamido-1-(5-phospho-D-ribosyl)imidazole-4-carboxamide + 5,6,7,8-Tetrahydrofolate | cytosol | 2.1.2.3 | purH | -
IMP cyclohydrolase | H2O + IMP ⇌ 5-Formamido-1-(5-phospho-D-ribosyl)imidazole-4-carboxamide | cytosol | 2.1.2.3, 3.5.4.10 | purH | -
GAR transformylase-T | ATP + Formate + N1-(5-Phospho-D-ribosyl)glycinamide → ADP + N2-Formyl-N1-(5-phospho-D-ribosyl)glycinamide + H+ + Phosphate | cytosol | 2.1.2.- | purT | -
Dihydroorotic acid (menaquinone-8) | (S)-Dihydroorotate + Menaquinone 8 → Menaquinol 8 + Orotate | cytosol | - | pyrD | -
Orotidine-5'-phosphate decarboxylase | H+ + Orotidine 5'-phosphate → CO2 + UMP | cytosol | 4.1.1.23 | pyrF | -
Phosphoribosylaminoimidazolesuccinocarboxamide synthase | 5-amino-1-(5-phospho-D-ribosyl)imidazole-4-carboxylate + L-Aspartate + ATP → (S)-2-[5-Amino-1-(5-phospho-D-ribosyl)imidazole-4-carboxamido]succinate + ADP + H+ + Phosphate | cytosol | 6.3.2.6 | purC | -
Adenylosuccinate lyase | (S)-2-[5-Amino-1-(5-phospho-D-ribosyl)imidazole-4-carboxamido]succinate ⇌ 5-Amino-1-(5-Phospho-D-ribosyl)imidazole-4-carboxamide + Fumarate | cytosol | 4.3.2.2 | purB | -
Adenylsuccinate lyase | N6-(1,2-Dicarboxyethyl)-AMP ⇌ AMP + Fumarate | cytosol | 4.3.2.2 | purB | -
Fumarate dependent DHORD | (S)-Dihydroorotate + Fumarate → Orotate + Succinate | cytosol | 1.3.98.1 | - | -
Adenylosuccinate synthase | L-Aspartate + GTP + IMP → N6-(1,2-Dicarboxyethyl)-AMP + GDP + 2 H+ + Phosphate | cytosol | 6.3.4.4 | purA | -
GMP reductase | GMP + 2 H+ + Nicotinamide adenine dinucleotide phosphate - reduced → IMP + Nicotinamide adenine dinucleotide phosphate + Ammonium | cytosol | 1.7.1.7 | guaC | -
IMP dehydrogenase | H2O + IMP + Nicotinamide adenine dinucleotide → H+ + Nicotinamide adenine dinucleotide - reduced + Xanthosine 5'-phosphate | cytosol | 1.1.1.205 | guaB | -
GMP synthase | ATP + L-Glutamine + H2O + Xanthosine 5'-phosphate → AMP + L-Glutamate + GMP + 2 H+ + Diphosphate | cytosol | 6.3.5.2 | guaA | -

Subsystem: Purine and Pyrimidine Biosynthesis